TRIP6 (thyroid hormone receptor interactor 6)
Signalling relations curated in SPIKE. Organism: Homo sapiens.

Interacts with: CATSPER1 (IP) [PMID 16189514, 16713569]; PTK2 (IP) [PMID 16713569]; LPAR2 (IP) [PMID 16713569]; STOM (Y2H) [PMID 17145710, 17353931]; ODF1 (IP) [PMID 16713569]; KCTD5 (Y2H) [PMID 17145710, 17353931]; MOB1A (Y2H) [PMID 17145710, 17353931]; GFI1B (IP) [PMID 16713569]; TRIP6 (IP) [PMID 17353931]; TRIP6 (IP) [PMID 17353931]; PXN (IP) [PMID 16713569]; THRAP3 (Y2H) [PMID 17145710, 17353931]; RBL1 (Y2H) [PMID 17145710, 17353931]; ATN1 (IP) [PMID 16713569]; HOXA1 (IP) [PMID 16189514, 16713569]; TRIP11 (Y2H) [PMID 17145710, 17353931]; MRM3 (Y2H) [PMID 17145710, 17353931]; PDLIM4 (IP) [PMID 16713569]; ILF3 (IP) [PMID 16189514, 16713569]; P4HB (Y2H) [PMID 17145710, 17353931]; SCRIB [PMID 16137684]; RPS14 (Y2H) [PMID 17145710, 17353931]; PDIA2 (IP) [PMID 17353931]; AQP1 (IP) [PMID 16189514, 16713569]; TENT5C (IP) [PMID 16189514, 16713569]
Interacts with: VCL (IP) [PMID 16189514, 16713569]; IQCN (IP) [PMID 16189514, 16713569]; ATXN1 (IP) [PMID 16713569]; EXOC3-AS1 (Y2H) [PMID 16189514]; FAM124B (Y2H) [PMID 16189514, 17145710]; NUP210 (IP) [PMID 16713569]; FHL3 (IP) [PMID 16189514, 16713569]; SON (IP) [PMID 16713569]; HOXA9 (IP) [PMID 16189514, 16713569]; LYZ (Y2H) [PMID 17145710, 17353931]; TPM4 (IP) [PMID 16713569]; SRC (IP) [PMID 16713569]; NCK2 (IP) [PMID 16189514, 16713569]; AFAP1L1 (IP) [PMID 17353931]; BCAR1 (IP) [PMID 16713569]; THRB (IP) [PMID 16713569]; PTPN13 (IP) [PMID 16713569]; PSMC4 (Y2H) [PMID 17145710, 17353931]; POM121 (IP) [PMID 16189514, 16713569]; PPP1R16A (IP) [PMID 16189514, 16713569]; RERE (IP) [PMID 16713569]